Pathway figure: Metabolism shapes neutrophil effector functions
Paper: Live fast, die young: neutrophils streamline their metabolism to maximize inflammation. Bailey E. Holder, et al. Infect Immun. 2025 Aug;93(8). PMC12341380, F1

Caption: Metabolism shapes neutrophil effector functions. Upon activation, glycolytic flux is important for generating the required ATP for chemotaxis and phagocytosis of microbes. In addition, glucose flux is diverted into the pentose phosphate pathway (PPP), which produces NADPH to fuel the oxidative burst via NADPH oxidase. Neutrophils can cycle carbon through PPP up to three times through a process termed “pentose phosphate cycling” (red arrows) to maximize the production of NADPH at the cost of generating downstream pyruvate and ATP. Glycolysis largely results in the production of lactate as a metabolic byproduct rather than fluxing into mitochondria. Instead of acting as the “powerhouse of the cell”, mitochondrial-derived ROS and ATP drive neutrophil effector functions, indicating that mitochondria play unique roles in regulating neutrophil responses. Abbreviations: HK, hexokinase; GPI, phosphoglucose isomerase; PK, pyruvate kinase. Figure created with BioRender (BioRender.com)
